Curated chemical-gene interactions, Comparative Toxicogenomics Database
Organism: organism not stated

Interactions in context:
- [Hypoxanthine co-treated with XDH protein] results in increased reduction of the compound (PMID 19017535)

Compound: Nifurtimox (MeSH D009547)
